naftopidil
Rattus norvegicus, Comparative Toxicogenomics Database, MeSH C064357

Interactions in context:
- naftopidil binds to and affects the activity of ADRA1D protein (PMID 9639061)
